Organism: Homo sapiens
Type: enzyme
EC: 2.4.1.17
Location: Endoplasmic reticulum membrane; Microsome; Single-pass membrane protein (Potential)
General function: Involved in transferase activity, transferring hexosyl groups
Specific function: UDPGT is of major importance in the conjugation and subsequent elimination of potentially toxic xenobiotics and endogenous compounds. This isoform glucuronidates bilirubin IX-alpha to form both the IX-alpha-C8 and IX-alpha-C12 monoconjugates and diconjugate.
Domains: UDPGT (PF00201)

Reactions:
Uridine diphosphate glucuronic acid + acceptor = Uridine 5'-diphosphate + acceptor beta-D-glucuronoside (experimental data)
reaction R01383 (experimental data)
reaction R02358 (experimental data)
reaction R02389 (experimental data)
reaction R02478 (experimental data)
reaction R02502 (experimental data)
all-trans-Retinoic acid + Uridine diphosphate glucuronic acid = Retinoyl b-glucuronide + Uridine 5'-diphosphate (experimental data; R02902)
reaction R03091 (experimental data)
reaction R04352 (experimental data)
reaction R04353 (experimental data)
reaction R04354 (experimental data)
reaction R04683 (experimental data)
reaction R07106 (experimental data)
reaction R08259 (experimental data)
reaction R08261 (experimental data)
reaction R08262 (experimental data)
reaction R08263 (experimental data)
reaction R08615 (experimental data)
4-(Methylnitrosamino)-1-(3-pyridyl)-1-butanol + Uridine diphosphate glucuronic acid = 4-(Methylnitrosamino)-1-(3-pyridyl)-1-butanol glucuronide + Uridine 5'-diphosphate (experimental data; R09426)
4-(Methylnitrosamino)-1-(3-pyridyl)-1-butanol + Uridine diphosphate glucuronic acid = NNAL-N-glucuronide + Uridine 5'-diphosphate (experimental data; R09427)
Uridine diphosphate glucuronic acid + Acceptor = Uridine 5'-diphosphate + Acceptor beta-D-glucuronoside (experimental data; R09428)

Pathways:
Ascorbate and aldarate metabolism (map00053); Chemical carcinogenesis - DNA adducts (map05204); Drug metabolism - cytochrome P450 (map00982); Drug metabolism - other enzymes (map00983); Metabolism of xenobiotics by cytochrome P450 (map00980); Nicotine Action Pathway (SMP00431); Nicotine Metabolism Pathway (SMP00628); Pentose and glucuronate interconversions (map00040); Phenytoin (Antiarrhythmic) Action Pathway (SMP00327); Porphyrin and chlorophyll metabolism (map00860); Retinol metabolism (map00830); Starch and sucrose metabolism (map00500); Steroid hormone biosynthesis (map00140); Tamoxifen Action Pathway (SMP00471); Tamoxifen Metabolism Pathway (SMP00606)

Associated metabolites:
Cotinine glucuronide (PMID 14570768); trans-3-Hydroxycotinine glucuronide (PMID 14570768); Nicotine glucuronide (PMID 14570768); Bilirubin diglucuronide (PMID 9884306); 2-Methoxyestrone 3-glucuronide; Estrone glucuronide; 17-beta-Estradiol-3-glucuronide; 17-beta-Estradiol glucuronide; Pregnanediol 3-O-glucuronide; 17-alpha-Estradiol-3-glucuronide; Ethyl glucuronide (PMID 16139098); Bilirubin glucuronide (PMID 9884306); Estriol-3-glucuronide; Retinyl beta-glucuronide (PMID 8600986); 3-alpha,20-alpha-Dihydroxy-5-beta-pregnane 3-glucuronide; Estriol 3-sulfate 16-glucuronide; 11-Hydroxyprogesterone 11-glucuronide; Bilirubin; Imipramine; 2-Methoxyestrone; Androsterone; Estrone; Estradiol; Estriol; Testosterone; Uridine 5'-diphosphate; 2-Methoxyestradiol; Etiocholanolone; 3-Methoxy-4-hydroxyphenylglycol glucuronide; Valproic acid glucuronide; Uridine diphosphate glucuronic acid; all-trans-Retinoic acid; Isovalerylglucuronide; Lithocholate 3-O-glucuronide; Cholic acid glucuronide; Glycochenodeoxycholic acid 3-glucuronide; Deoxycholic acid 3-glucuronide; Androsterone glucuronide; Testosterone sulfate; Retinoyl b-glucuronide; Testosterone glucuronide; Etiocholanolone glucuronide; Codeine; 5-alpha-Dihydrotestosterone glucuronide; 2-Methoxy-estradiol-17b 3-glucuronide; Estriol-16-Glucuronide; 1-Salicylate glucuronide; 4-Hydroxyandrostenedione glucuronide; Indoxyl glucuronide; Cortolone-3-glucuronide; 3,17-Androstanediol glucuronide; Phenethylamine glucuronide; Benzoyl glucuronide (Benzoic acid); Thyroxine glucuronide; Dehydroisoandrosterone 3-glucuronide; Tyramine glucuronide; Dopamine glucuronide; Cholesterol glucuronide; Palmitoyl glucuronide; Estriol-17-glucuronide; Ketoprofen glucuronide; Epinephrine glucuronide; 6-Dehydrotestosterone glucuronide; 11-Oxo-androsterone glucuronide; 3-alpha-Androstanediol glucuronide; Dextrorphan O-glucuronide; 25-Hydroxyvitamin D2-25-glucuronide; Ibuprofen glucuronide; Vitamin D2 3-glucuronide; Aldosterone 18-glucuronide; Triiodothyronine glucuronide; Octanoylglucuronide; Dehydroepiandrosterone 3-glucuronide; 2-Phenylethanol glucuronide; 11-beta-Hydroxyandrosterone-3-glucuronide; 15-Hydroxynorandrostene-3,17-dione glucuronide; Cholestane-3,7,12,25-tetrol-3-glucuronide; Tetrahydroaldosterone-3-glucuronide; 17-Hydroxyandrostane-3-glucuronide; 25-Hydroxyvitamin D2 25-(beta-glucuronide); (23S)-23,25-dihdroxy-24-oxovitamine D3 23-(beta-glucuronide); 6-Hydroxy-5-methoxyindole glucuronide; 5-Hydroxy-6-methoxyindole glucuronide; 3-alpha-hydroxy-5-alpha-androstane-17-one 3-D-glucuronide; Hydroxycotinine (PMID 15470160); Lamotrigine (PMID 19845433, 19546240, 19387891); Trifluoperazine (PMID 19487247, 17620344, 16381668); Paricalcitol; D-Glucuronic acid; Chondroitin sulfate; Galactaric acid; Chondroitin 4-sulfate; Glucaric acid; Heparan sulfate; Heparin; Hyaluronic acid; (3a,5b)-24-oxo-24-[(2-sulfoethyl)amino]cholan-3-yl-b-D-Glucopyranosiduronic acid; (3a,5b,7a)-23-Carboxy-7-hydroxy-24-norcholan-3-yl-b-D-Glucopyranosiduronic acid; (3a,5b,7a,12a)-24-[(carboxymethyl)amino]-1,12-dihydroxy-24-oxocholan-3-yl-b-D-Glucopyranosiduronic acid; Galacturonic acid; Iduronic acid; Pectic acid; Pectin; D-Glucuronic acid 1-phosphate; Acetaminophen glucuronide; Estradiol-17alpha 3-D-glucuronoside; 17-beta-estradiol 3-sulfate-17-(beta-D-glucuronide); 2,8-Dihydroxyquinoline-beta-D-glucuronide; p-Cresol glucuronide; UDP-D-galacturonic acid; UDP-L-iduronate; Losartan N2-glucuronide; Ardeparin; Fondaparinux sodium; Quercetin 3-O-glucuronide; Quercetin-4'-glucuronide; Betavulgaroside I; Amaranthin; Kaempferol 3-glucuronide; 2-O-(4-O-Methyl-a-D-glucopyranuronosyl)-D-xylose; Xanthan; Acaciabiuronic acid; Alginic acid; Camelliasaponin A1; Camelliasaponin A2; Durupcoside B; Durupcoside A; Elatoside I; Achyranthoside D; Achyranthoside C; Betavulgaroside IV; Calenduloside H; Tuberoside B (Ullucus tuberosus); Kudzusaponin SA4; Jaceidin 4'-glucuronide; Sandosaponin B; Sandosaponin A; Lablaboside D; Lablaboside E; Lablaboside F; Melilotussaponin O1; N2-Galacturonyl-L-lysine; N6-Galacturonyl-L-lysine; Silenoside A; Silenoside B; Silenoside C; 2,2,2-Trichloroethanol; Trichloroethanol glucuronide; SN-38; SN38 glucuronide; Codeine-6-glucuronide; Morphine; Morphine-3-glucuronide; Morphine-6-glucuronide; Water; 4-(Methylnitrosamino)-1-(3-pyridyl)-1-butanol; 4-(Methylnitrosamino)-1-(3-pyridyl)-1-butanol glucuronide; NNAL-N-glucuronide

Gene Ontology:
Biological process: xenobiotic metabolic process; small molecule metabolic process
Cellular component: endoplasmic reticulum membrane; integral to membrane
Function: catalytic activity; transferase activity; transferase activity, transferring glycosyl groups; transferase activity, transferring hexosyl groups
Molecular function: enzyme binding; glucuronosyltransferase activity
Process: metabolic process

References:
PMID 19159218, PMID 14702039, PMID 1898728, PMID 1339448, PMID 11434514, PMID 1634050, PMID 8280139, PMID 8276413, PMID 19204906

Protein: UDP-glucuronosyltransferase 1-4 (gene UGT1A4, UniProt P22310, HMDBP00478, locus 2q37); also called Bilirubin-specific UDPGT isozyme 2, UDP-glucuronosyltransferase 1-D, UDP-glucuronosyltransferase 1A4, UDPGT 1-4, UGT-1D, UGT1*4, UGT1-04, UGT1.4, UGT1D, hUG-BR2